Organism: Bifidobacterium adolescentis (strain ATCC 15703 / DSM 20083 / NCTC 11814 / E194a)

Sub-pathway: chorismate from D-erythrose 4-phosphate and phosphoenolpyruvate
Step 7 of 7: Chorismate synthase, gene aroC (BAD_0704), UniProt A1A1A2, EC 4.2.3.5
  5-O-(1-carboxyvinyl)-3-phosphoshikimate = chorismate + phosphate [RHEA:21020]
  Cofactors: FMNH2
  Function: Catalyzes the anti-1,4-elimination of the C-3 phosphate and the C-6 proR hydrogen from 5-enolpyruvylshikimate-3-phosphate (EPSP) to yield chorismate, which is the branch point compound that serves as the starting substrate for the three terminal pathways of aromatic amino acid biosynthesis. This reaction introduces a second double bond into the aromatic ring system.
  Evidence for the pathway: by sequence model

Pathway: chorismate biosynthesis (metabolic intermediate biosynthesis) in Bifidobacterium adolescentis (strain ATCC 15703 / DSM 20083 / NCTC 11814 / E194a).
